Organism: Homo sapiens

Components:
- ribosomal RNA (CHEBI:18111)
- MYO1C (Unconventional myosin-Ic, UniProt O00159-3)
- SMARCA5 (SWI/SNF-related matrix-associated actin-dependent regulator of chromatin subfamily A member 5, UniProt O60264)
- SF3B1 (Splicing factor 3B subunit 1, UniProt O75533)
- DEK (Protein DEK, UniProt P35659)
- ERCC6 (DNA excision repair protein ERCC-6, UniProt Q03468)
- MYBBP1A (Myb-binding protein 1A, UniProt Q9BQG0)
- DDX21 (Nucleolar RNA helicase 2, UniProt Q9NR30)
- BAZ1B (Tyrosine-protein kinase BAZ1B, UniProt Q9UIG0)

Disease: Williams-Beuren syndrome (MONDO:0008678): a rare genetic disease characterised by a developmental disorder associating a cardiac malformation (most frequently supra valvular aortic stenosis, SVAS) in 75% of cases, psychomotor retardation, a characteristic facial dysmorphism and a specific cognitive and behavioural profile. BAZ1B is located in the Williams-Beuren syndrome (WBS) critical region. WBS results from a hemizygous deletion of several genes on chromosome 7q11.23, thought to arise as a consequence of unequal crossing over between highly homologous low-copy repeat sequences flanking the deleted region.. Haploinsufficiency of BAZ1B may be the cause of some of the cardiovascular and musculo-skeletal abnormalities.
Reactome: R-HSA-5250626
Evidence: biological system reconstruction evidence based on inference from background scientific knowledge used in manual assertion (ECO:0005547)
References: PMID 21326359, PMID 12769854, PMID 22586326, PMID 22147730, PMID 25435428, PMID 16514417, PMID 26044184, PMID 16603771, PMID 24952918, PMID 21559432, PMID 15558034, PMID 23555303

Complex: B-WICH chromatin remodelling complex
Complex Portal accession: CPX-1099

An ATP-dependent chromatin remodeling complex that exposes DNA by sliding away histone octamers. Positively regulates histone H3 acetylation, in particular H3K9, by recruiting several histone acetyltransferases (HATs), such as KAT2B (PCAF, Q92831), p300 (Q09472), and KAT2A (GCN5, Q92830). Binds to both ribosomal DNA promoters and coding regions. Facilitates RNA polymerase I and III transcription by preventing compaction of chromatin at rDNA loci allowing HATs to assemble. An open chromatin structure is a prerequisite for the binding of the RNA polymerase machinery and also the regulatory factor MYC (P01106), which activates both RNA pol I genes and RNA pol III genes. May also activate RNA polymerase II gene transcription. The different subunits of the complex potentially have specific roles that lead to the stepwise modification of chromatin, and may not all associate simultaneously with the BAZ1B-SMARCA5 core. The B-WICH assembly may thus represent a number of smaller complexes. At the start of the cell division process, when Pol I transcription is arrested, B-WICH is in a disassembled state due to the phosphorylation of BAZ1B. The complex assembles on the active gene during early G1 phase. Polymeric actin interacts with Pol I, an interaction that is required for transcription. One speculative model is that NM1 (O00159-3) interacts with actin and the rDNA via its C-terminus, generating local force that pulls the polymerase along the active gene. Once dissociated from actin, NM1 interacts with SMARCA5 in a BAZ1B-dependent manner, a mechanism that stabilizes the complex on the rDNA. Additional components then assemble into the B-WICH complex(es) mediated by specific RNA species. Particularly important during embryonic and neonatal development, especially for craniofacial features.

Properties: NM1 (via its c-terminus) and SMARCA5 bind the complex to promoter and gene regions of several rDNAs. Binds several RNAs, among others: 5S rRNA, 7SL RNA, and 45S rRNA. SIRT7 (Q9NRC8) or RRN3 (TIFIA, Q9NYV6) may facilitate interaction of B-WICH with pol I.

Gene Ontology: positive regulation of transcription from RNA polymerase III promoter (GO:0045945); positive regulation of transcription from RNA polymerase I promoter (GO:0045943); positive regulation of transcription from RNA polymerase II promoter (GO:0045944); rDNA binding (GO:0000182); RNA polymerase I transcription regulatory region sequence-specific DNA binding (GO:0001163); histone acetyltransferase activity (GO:0004402); rRNA binding (GO:0019843); nucleolus (GO:0005730); chromatin remodeling (GO:0006338); euchromatin binding (GO:1990188); B-WICH complex (GO:0110016); ATPase-dependent chromatin remodeler activity (GO:0140658)